Tricarboxylic acid cycle in Chlorobium phaeobacteroides (strain DSM 266 / SMG 266 / 2430)

Class: Carbohydrate metabolism

Sub-pathway: succinate from succinyl-CoA (ligase route)
Step 1 of 1: Succinate--CoA ligase [ADP-forming] subunit beta, gene sucC (Cpha266_0623), UniProt A1BE51, EC 6.2.1.5
  succinyl-CoA + ADP + phosphate => succinate + ATP + CoA [RHEA:17661]
  succinyl-CoA + GDP + phosphate => GTP + succinate + CoA [RHEA:22120]
  Cofactors: Mg(2+)
  Function: Succinyl-CoA synthetase functions in the citric acid cycle (TCA), coupling the hydrolysis of succinyl-CoA to the synthesis of either ATP or GTP and thus represents the only step of substrate-level phosphorylation in the TCA. The beta subunit provides nucleotide specificity of the enzyme and binds the substrate succinate, while the binding sites for coenzyme A and phosphate are found in the alpha subunit.
  Evidence for the pathway: by sequence model
